Organism: Homo sapiens
Source: UniProt family, family

Members (5):
1. GBA3, KL, KLB, LCT, LCTL

Category: Glycosyl hydrolase 1